ADP-ribose + H2O <=> alpha-D-Ribose 1-phosphate + AMP
KEGG reaction R01885

[Equation]
ADP-ribose + H2O <=> alpha-D-Ribose 1-phosphate + AMP

[Compounds]
H2O (C00001, H2O)
AMP (C00020, C10H14N5O7P)
ADP-ribose (C00301, C15H23N5O14P2)
alpha-D-Ribose 1-phosphate (C00620, C5H11O8P)

[Substrate-product pairs]
AMP / ADP-ribose (RC00002)

[Pathways]
Purine metabolism (map00230)
Metabolic pathways (map01100)

[Enzymes]
ADP-sugar diphosphatase (EC 3.6.1.21)

[Orthologs]
ADP-sugar diphosphatase (NUDX14, K18447): Arabidopsis NUDX14
